Relations of Homo sapiens PPA2 in HumanCyc, through Pathway Commons
These relations were computed from reaction records, so a cited paper may support only one of the underlying steps.

PPA2 catalyses a step that follows the step catalysed by NMNAT1 [PMID 11027696]; NMNAT2 [PMID 12359228]; NMNAT3 [PMID 12574164, 16118205, 16300924, 17402747].
PPA2 catalyses a step that precedes the step catalysed by ATP5F1A [PMID 12110673]; ATP5F1B [PMID 12110673]; ATP5F1C [PMID 12110673]; ATP5F1D [PMID 12110673]; ATP5F1E [PMID 12110673]; ATP5MC1 [PMID 12110673]; ATP5MC2 [PMID 12110673]; ATP5MC3 [PMID 12110673]; ATP5ME [PMID 12110673]; ATP5MF [PMID 12110673]; ATP5MG [PMID 12110673]; ATP5PB [PMID 12110673]; ATP5PD [PMID 12110673]; ATP5PF [PMID 12110673]; ATP5PO [PMID 12110673]; ATP6V0A1 [PMID 9572882, 9916796, 10888887, 18157129, 18632794, 19113919]; ATP6V0B [PMID 9572882, 9916796, 10888887, 18157129, 18632794, 19113919]; ATP6V0C [PMID 9572882, 9916796, 10888887, 18157129, 18632794, 19113919]; ATP6V0D1 [PMID 9572882, 9916796, 10888887, 18157129, 18632794, 19113919]; ATP6V0E1 [PMID 9572882, 9916796, 10888887, 18157129, 18632794, 19113919]; ATP6V1A [PMID 9572882, 9916796, 10888887, 18157129, 18632794, 19113919]; ATP6V1B2 [PMID 9572882, 9916796, 10888887, 18157129, 18632794, 19113919]; ATP6V1C1 [PMID 9572882, 9916796, 10888887, 18157129, 18632794, 19113919]; ATP6V1D [PMID 9572882, 9916796, 10888887, 18157129, 18632794, 19113919]; ATP6V1E1 [PMID 9572882, 9916796, 10888887, 18157129, 18632794, 19113919].
PPA2 catalyses a step that precedes the step catalysed by ATP6V1F [PMID 9572882, 9916796, 10888887, 18157129, 18632794, 19113919]; ATP6V1G1 [PMID 9572882, 9916796, 10888887, 18157129, 18632794, 19113919]; ATP6V1H [PMID 9572882, 9916796, 10888887, 18157129, 18632794, 19113919]; ATPAF1 [PMID 12110673]; ATPAF2 [PMID 12110673]; CYBB; DUOX1; DUOX2; MT-ATP6 [PMID 12110673]; MT-ATP8 [PMID 12110673]; MTAP [PMID 8687427]; NOX1; NOX3; NOX4; NOX5; PHKA1; PHKA2; PHKB; PHKG1; PHKG2; PNP [PMID 114517, 412851, 12180982]; PYGB [PMID 3346228]; PYGL [PMID 9536091]; PYGM [PMID 3466902]; VPS9D1 [PMID 12110673].
PPA2 controls consumption of diphosphoric acid.
PPA2 controls production of hydrogenphosphate [PMID 16300924]; hydron.